The cardiolipin biosynthetic pathway in the context of phospholipid biosynthesis in yeast
Cardiolipin Molecular Species with Shorter Acyl Chains Accumulate in Saccharomyces cerevisiae Mutants Lacking the Acyl Coenzyme A-binding Protein Acb1p. Pieter J. Rijken, et al. J Biol Chem. 2009 Oct 2;284(40):27609-27619. PMC2785689, F1

The cardiolipin biosynthetic pathway in the context of phospholipid biosynthesis in yeast. The enzymes of the CL biosynthetic pathway identified at the gene level are indicated: Cds1p, CDP-DAG synthase; Pgs1p, phosphatidylglycerolphosphate synthase; Crd1p, CL synthase; Taz1p, Tafazzin; Cld1p, CL-specific deacylase.
